Tfap2a (MGI:MGI:104671)
Organism: Mus musculus
Type: Gene Ontology causal activity model

Annotated activities:
- Tfap2a has DNA-binding transcription activator activity, RNA polymerase II-specific [direct assay: PMID 19463168]
- Tfap2a has DNA-binding transcription factor activity [direct assay: PMID 11522791]
- Tfap2a has DNA-binding transcription repressor activity, RNA polymerase II-specific [direct assay: PMID 16449191]
- Tfap2a has DNA-binding transcription repressor activity, RNA polymerase II-specific; input Dmd [direct assay: PMID 19943855]
- Tfap2a has RNA polymerase II cis-regulatory region sequence-specific DNA binding; input Hoxa2 [direct assay: PMID 10068641]
- Tfap2a has RNA polymerase II cis-regulatory region sequence-specific DNA binding [direct assay: PMID 17670746]
- Tfap2a has chromatin binding; input Fgf14; occurs in lens [direct assay: PMID 18224708]
- Tfap2a has chromatin binding; input Bfsp1; occurs in lens [direct assay: PMID 18224708]
- Tfap2a has chromatin binding; input Cdh1; occurs in lens [direct assay: PMID 18224708]
- Tfap2a has cis-regulatory region sequence-specific DNA binding; input Dmd [direct assay: PMID 19943855]
- Tfap2a acts causally upstream of or within negative regulation of epidermal growth factor receptor signaling pathway [mutant phenotype: PMID 16449191]
- Tfap2a acts causally upstream of or within lens induction in camera-type eye [mutant phenotype: PMID 10571739]
- Tfap2a acts causally upstream of or within lens morphogenesis in camera-type eye [mutant phenotype: PMID 9918694]
- Tfap2a acts causally upstream of or within sympathetic nervous system development (results in development of dorsal root ganglion) [genetic interaction: PMID 21539825]
- Tfap2a acts causally upstream of or within keratinocyte development (occurs in epidermis cornified layer; results in development of keratinocyte) [genetic interaction: PMID 18824566]
- Tfap2a acts causally upstream of or within negative regulation of cell population proliferation [mutant phenotype: PMID 16449191]
- Tfap2a acts causally upstream of or within embryonic camera-type eye morphogenesis [mutant phenotype: PMID 9811866]
- Tfap2a acts causally upstream of or within skin development (results in development of epidermis spinous layer) [genetic interaction: PMID 18824566]
- Tfap2a acts causally upstream of or within forelimb morphogenesis [mutant phenotype: PMID 9811866]
- Tfap2a acts causally upstream of or within positive regulation of transcription by RNA polymerase II (input Hoxa2) [direct assay: PMID 10068641]
- Tfap2a acts causally upstream of or within regulation of DNA-templated transcription [direct assay: PMID 11522791]
- Tfap2a acts causally upstream of or within keratinocyte development (occurs in epidermis spinous layer; results in development of keratinocyte) [genetic interaction: PMID 18824566]
- Tfap2a acts causally upstream of or within neural crest cell development (occurs in embryo; results in development of migratory cranial neural crest cell) [mutant phenotype: PMID 8622766]
- Tfap2a acts causally upstream of or within skeletal system morphogenesis [mutant phenotype: PMID 8622765]
- Tfap2a acts causally upstream of or within positive regulation of transcription by RNA polymerase II [direct assay: PMID 11694877, PMID 7555706]
- Tfap2a acts causally upstream of or within regulation of neuron differentiation [mutant phenotype: PMID 10842061]
- Tfap2a acts causally upstream of or within cornea development in camera-type eye (results in development of cornea stroma) [mutant phenotype: PMID 16186342]
- Tfap2a acts causally upstream of or within keratinocyte development (occurs in epidermis granular layer; results in development of keratinocyte) [genetic interaction: PMID 18824566]
- Tfap2a acts causally upstream of or within embryonic cranial skeleton morphogenesis [mutant phenotype: PMID 8622765]
- Tfap2a acts causally upstream of or within outflow tract morphogenesis [mutant phenotype: PMID 11744375]
- Tfap2a acts causally upstream of or within embryonic body morphogenesis [mutant phenotype: PMID 15013802]
- Tfap2a acts causally upstream of or within basement membrane organization (occurs in cornea) [mutant phenotype: PMID 16186342]
- Tfap2a acts causally upstream of or within cornea development in camera-type eye (results in development of cornea epithelium) [mutant phenotype: PMID 16186342]
- Tfap2a acts causally upstream of or within forebrain neuron development (occurs in forebrain; results in development of CNS neuron (sensu Vertebrata)) [mutant phenotype: PMID 10803593]
- Tfap2a acts causally upstream of or within negative regulation of neuron apoptotic process (occurs in tail neural crest) [genetic interaction: PMID 21539825]
- Tfap2a acts causally upstream of or within epidermis morphogenesis [mutant phenotype: PMID 16449191]
- Tfap2a acts causally upstream of or within embryonic pattern specification (occurs in hand) [mutant phenotype: PMID 17984226]
- Tfap2a acts causally upstream of or within regulation of transcription by RNA polymerase II [direct assay: PMID 15475956]
- Tfap2a acts causally upstream of or within skin development (results in development of epidermis cornified layer) [genetic interaction: PMID 18824566]
- Tfap2a acts causally upstream of or within neural tube closure [mutant phenotype: PMID 8622766]
- Tfap2a acts causally upstream of or within face morphogenesis [mutant phenotype: PMID 9811866]
- Tfap2a acts causally upstream of or within anterior neuropore closure (occurs in caudal neuropore) [mutant phenotype: PMID 8622765]
- Tfap2a acts causally upstream of or within positive regulation of cell migration [mutant phenotype: PMID 19463168]
- Tfap2a acts causally upstream of or within skin development (results in development of epidermis granular layer) [genetic interaction: PMID 18824566]
- Tfap2a has protein binding; input Tfap2d [physical interaction: PMID 11522791]
- Tfap2a has protein binding; input Ston1 [physical interaction: PMID 26437238]
- Tfap2a has protein binding [physical interaction: PMID 11694877]
Other statements:
- Tfap2a (located in clathrin-coated pit) [direct assay: PMID 26437238]
- Tfap2a (located in nucleus (part of epidermis basal layer; part of epithelial cell)) [direct assay: PMID 18824566]
- Tfap2a (located in nucleus (part of epidermis spinous layer; part of epithelial cell)) [direct assay: PMID 18824566]
- Tfap2a (located in nucleus (part of epidermis; part of basal cell)) [direct assay: PMID 16449191]
- Tfap2a (located in nucleus (part of lens; part of lens epithelial cell)) [direct assay: PMID 18224708]
- Tfap2a (located in nucleus (part of nose; part of epithelial cell)) [direct assay: PMID 10842061]
- Tfap2a (located in nucleus (part of pharynx mesenchyme)) [direct assay: PMID 18723448]
- Tfap2a (part of transcription regulator complex) [author statement supported by traceable reference: PMID 11522791]